AGE-RAGE signaling pathway in diabetic complications in the treatment of gout and hyperuricemia with plantain
Potential Molecular Mechanisms of Plantain in the Treatment of Gout and Hyperuricemia Based on Network Pharmacology. Pei Liu, et al. Evid Based Complement Alternat Med. 2020;2020:3023127. PMC7603577, Figure 11

AGE-RAGE signaling pathway in diabetic complications in the treatment of gout and hyperuricemia with plantain. Note: orange is the common target of gout and hyperuricemia, green is the target of gout, blue is the target of hyperuricemia, and yellow is the other signaling pathways that may be involved in this pathway.

Text mining of the figure suggests these Homo sapiens genes: ICAM1, IL6, BAX
